MNXR205893: reaction in the MetaNetX namespace

Reaction: 1-Stearoylglycerophosphoinositol + cholesterol ester = 1-phosphatidyl-1D-myo-inositol(1-) + cholesterol
Not balanced or not checked.
Compounds:
- 1-Stearoylglycerophosphoinositol (MNXM1560696; vmhM:pailste_hs), C27H52O12P, charge -1, SMILES CCCCCCCCCCCCCCCCCC(=O)OCC(O)COP(=O)([O-])OC1C(O)C(O)C(O)C(O)C1O
- cholesterol ester (MNXM1564118; vmhM:xolest2_hs), C28H45O2*, charge 0, SMILES [*]C(=O)O[C@H]1CC[C@@]2(C)C(=CC[C@H]3[C@@H]4CC[C@H]([C@H](C)CCCC(C)C)[C@@]4(C)CC[C@@H]32)C1
- 1-phosphatidyl-1D-myo-inositol(1-) (MNXM1564054; vmhM:pail_hs), C11H16O13P*2, charge -1, SMILES [*]C(=O)OC[C@H](COP(=O)([O-])O[C@@H]1[C@H](O)[C@H](O)[C@@H](O)[C@H](O)[C@H]1O)OC([*])=O
- cholesterol (MNXM726122; chebi:16113), C27H46O, charge 0, SMILES CC(C)CCC[C@@H](C)[C@H]1CC[C@H]2[C@@H]3CC=C4C[C@@H](O)CC[C@]4(C)[C@H]3CC[C@]12C

The same reaction in each source database:
- VMH LCAT17e: cholesterol + 1-phosphatidyl-1D-myo-inositol(1-) => cholesterol ester + 1-Stearoylglycerophosphoinositol
